factor 430 biosynthesis (MetaCyc pathway)

11 reactions in ModelSEED biochemistry, ordered through shared intermediates.

1. S-Adenosyl-L-methionine + UroporphyrinogenIII <=> S-Adenosyl-homocysteine + H+ + Precorrin 1
  S-adenosyl-L-methionine:uroporphyrinogen-III C-methyltransferase, rxn05005; EC 2.1.1.107
2. S-Adenosyl-L-methionine + Precorrin 1 <=> S-Adenosyl-homocysteine + Precorrin 2
  S-adenosyl-L-methionine:precorrin-1 C-methyltransferase, rxn05006; EC 2.1.1.107
3. NAD + Precorrin 2 <=> NADH + 2 H+ + Sirohydrochlorin
  S-Adenosyl-L-methionine:uroporphyrin-III C-methyltransferase, rxn02774; EC 1.3.1.76
4. 2 NH3 + Ni2+ + Precorrin 2 <=> 2 H2O + 3 H+ + pyrrocorphinate
  RXN-8059.c, rxn24587
5. pyrrocorphinate + Donor-H2 <=> Acceptor + dihydrocorphinate
  RXN-8060.c, rxn24588
6. dihydrocorphinate + Donor-H2 <=> Acceptor + tetrahydrocorphinate
  RXN-8061.c, rxn24589
7. H+ + factor F430 seco-precursor <=> H2O + Factor F430
  RXN-8063.c, rxn24591
8. 2 H+ + pyrrocorphinate <=> Ni2+ + Sirohydrochlorin
  unnamed reaction, rxn44776; EC 4.99.1.11
9. H2O + ATP + dihydrocorphinate + 3 Donor-H2 <=> ADP + Phosphate + 3 Acceptor + factor F430 seco-precursor
  unnamed reaction, rxn46441; EC 6.3.3.7
10. ATP + factor F430 seco-precursor <=> ADP + Phosphate + Factor F430
  unnamed reaction, rxn47116; EC 6.4.1.9
11. 2 H2O + 2 ATP + 2 L-Glutamine + pyrrocorphinate <=> 2 ADP + 2 Phosphate + 2 L-Glutamate + 2 H+ + dihydrocorphinate
  unnamed reaction, rxn48136; EC 6.3.5.12

Classes: Cofactor, Prosthetic Group, Electron Carrier, and Vitamin Biosynthesis